Relations of Homo sapiens PLXNA2 in Comparative Toxicogenomics Database, through Pathway Commons
Pathway Commons computed the links between genes from records about chemicals. Many just mean that two genes share a chemical or a treatment in the cited papers.

PLXNA2 has its expression controlled by NOG [PMID 27188386]; TGFB1 [PMID 30165855].
PLXNA2 is affected by (-)-epigallocatechin 3-gallate [PMID 22079256]; 17beta-estradiol [PMID 30165855]; 2,3,7,8-tetrachlorodibenzodioxine [PMID 15703262, 18796159, 19465110, 20106945, 23238561, 32109520 and 2 more]; 4,4'-sulfonyldiphenol [PMID 31601247]; Aflatoxin B2 alpha [PMID 30157460]; Arsenic [PMID 25304211]; BKM120 [PMID 36139627]; CGP 52608 [PMID 28238834]; FR900359 [PMID 37730182]; N(alpha)-methyl-L-tryptophan [PMID 31054353]; N-methyl-4-phenylpyridinium [PMID 24810058]; aflatoxin B1 [PMID 27153756, 30157460]; all-trans-retinoic acid [PMID 21934132, 23724009]; benzo[a]pyrene [PMID 20106945, 22316170, 26001963, 26238291, 27901495, 30157460]; benzo[a]pyrene diol epoxide I [PMID 19150397, 26238291]; benzo[e]pyrene [PMID 30157460]; bisphenol A [PMID 31601247, 32387340]; calcitriol [PMID 16002434]; carbamazepine [PMID 25979313]; cisplatin [PMID 27392435]; cobalt dichloride [PMID 19320972]; copper(II) sulfate [PMID 19549813]; cyclosporin A [PMID 20106945, 25562108, 27989131]; dorsomorphin [PMID 27188386]; doxorubicin [PMID 25529476, 29803840].
PLXNA2 is affected by fulvestrant [PMID 31601247]; geldanamycin [PMID 26705709]; methapyrilene [PMID 30157460]; methylarsonous acid [PMID 23487506]; mono(2-ethylhexyl) phthalate [PMID 36695872]; nickel sulfate [PMID 22714537]; panobinostat [PMID 26272509, 27188386]; paracetamol [PMID 29067470, 33387578]; phenylmercury acetate [PMID 26272509, 27188386]; potassium chromate [PMID 22079256]; silicon dioxide [PMID 25895662]; sodium arsenite [PMID 22714537, 37682722]; sotorasib [PMID 36139627]; tert-butyl hydroperoxide [PMID 15336504]; trametinib [PMID 36139627]; trichostatin A [PMID 24935251, 26272509, 27188386]; tris(2-butoxyethyl) phosphate [PMID 29024780]; urethane [PMID 28818685]; valproic acid [PMID 23179753, 24383497, 24935251, 25192806, 25979313, 26272509 and 2 more].
PLXNA2 is in a complex with RORA.